MNXR187729: reaction in the MetaNetX namespace

Reaction: methymycin (MNXM1364044) + 2 H(+) (MNXM1) + 2 Reduced-ferredoxins (MNXM681091) + O2 (MNXM735438) = novamethymycin (MNXM146299) + 2 Oxidized-ferredoxins (MNXM588581) + H2O (WATER)
Mass and charge balanced.

The same reaction in each source database:
- ModelSEED rxn47945: O2 + 2 H+ + Methymycin + 2 Reduced-ferredoxins = H2O + 2 Oxidized-ferredoxins + Novamethymycin
